Phytate Biosynthesis (SMP0012028, PW012889)

Organism: Arabidopsis thaliana
Category: Metabolite Pathway / Metabolic

Description
Phytate biosynthesis is a pathway that occurs in the cytosol by which myo-inositol becomes D-myo-inositol (1,3,4)-trisphosphate becomes phytate, the principal storage form of phosphorus in many plant tissues . First, myo-inositol-1,3,4-trisphosphate 5/6-kinase uses ATP to catalyze the conversion of D-myo-inositol (1,3,4)-trisphosphate into either D-myo-inositol (1,3,4,6)-tetrakisphosphate or D-myo-inositol (1,3,4,5)-tetrakisphosphate. It requires magnesium ion as a cofactor. Second, inositol polyphosphate multiple-kinase uses ATP to catalyze the conversion of either D-myo-inositol (1,3,4,6)-tetrakisphosphate or D-myo-inositol (1,3,4,5)-tetrakisphosphate into D-myo-inositol 1,3,4,5,6-pentakisphosphate. Third, polyphosphate 2-kinase uses ATP to catalyze the conversion of D-myo-inositol 1,3,4,5,6-pentakisphosphate into phytate. It requires zinc ion as a cofactor.

Proteins
myo-inositol-1,3,4-trisphosphate 5/6-kinase 1 (ITPK1, Q9SBA5); polyphosphate 2-kinase (IPK1, Q93YN9); inositol polyphosphate multiple-kinase 2-alpha (IPK2a, Q9LY23)

Metabolites
1D-Myo-inositol 1,3,4,6-tetrakisphosphate; Adenosine diphosphate; Adenosine triphosphate; Hydrogen Ion; Inositol 1,3,4,5,6-pentakisphosphate; Inositol 1,3,4,5-tetraphosphate; Inositol 1,3,4-trisphosphate; Myo-inositol hexakisphosphate

Reactions
1. Inositol 1,3,4-trisphosphate + Adenosine triphosphate => Adenosine diphosphate + Hydrogen Ion + Inositol 1,3,4,5-tetraphosphate; catalyst: myo-inositol-1,3,4-trisphosphate 5/6-kinase 1 (ITPK1); in Cytosol
2. Adenosine triphosphate + Inositol 1,3,4,5-tetraphosphate => Adenosine diphosphate + Hydrogen Ion + Inositol 1,3,4,5,6-pentakisphosphate; catalyst: inositol polyphosphate multiple-kinase 2-alpha (IPK2a); EC 2.7.1.151; in Cytosol
3. Adenosine triphosphate + Inositol 1,3,4,5,6-pentakisphosphate => Myo-inositol hexakisphosphate + Adenosine diphosphate + Hydrogen Ion; catalyst: polyphosphate 2-kinase (IPK1); EC 2.7.1.158; in Cytosol
4. Inositol 1,3,4-trisphosphate + Adenosine triphosphate => 1D-Myo-inositol 1,3,4,6-tetrakisphosphate + Adenosine diphosphate + Hydrogen Ion; catalyst: myo-inositol-1,3,4-trisphosphate 5/6-kinase 1 (ITPK1); EC 2.7.1.159; in Cytosol
5. 1D-Myo-inositol 1,3,4,6-tetrakisphosphate + Adenosine triphosphate => Adenosine diphosphate + Hydrogen Ion + Inositol 1,3,4,5,6-pentakisphosphate; catalyst: inositol polyphosphate multiple-kinase 2-alpha (IPK2a); EC 2.7.1.140; in Cytosol

Linked pathways
Inositol 1,3,4-Trisphosphate Biosynthesis via Inositol 1,3,4-trisphosphate

References
PMID 16223361, PMID 12226109, PMID 9126335, PMID 11130714, PMID 27862469, PMID 15618435, PMID 16107538, PMID 9501997